Pro-tumorigenic role of type 2 diabetes-induced cellular senescence in colorectal cancer
Pro-tumorigenic role of type 2 diabetes-induced cellular senescence in colorectal cancer. Francesco Melia, et al. Front Oncol. 2022;12:975644. PMC9434004, F1

Mechanism of hyperglycaemia-induced cellular senescence. (A) Hyperglycaemia induces ROS overproduction via mitochondria overload which results in oxidative stress. ROS causes DNA damage response (DDR) activation, due to DNA oxidative damage, and p38 MAPK pathway activation. DDR and p38 MAPK determines cell cycle arrest and NF-κB upregulation. NF-κB activation results in SASP secretion. ROS also generates ER stress via chemical modification of ER proteins. ER stress activates the unfolded protein response (UPR). The activation of the ATF6α branch of the UPR causes expression of SA-β-Gal and changes in cellular morphology via cytoskeletal vimentin rearrangement. (B) Hyperglycaemia increases polyol pathway activity, causing reduced antioxidant glutathione synthesis due to reduce NADPH availability. Glutathione deficiency contributes to the inability of the cell to counteract oxidative stress. (C) Hyperglycaemia causes advance glycation end products (AGEs) via glycation of intracellular and extracellular proteins. Intracellular AGEs cause ER stress which results in SA-β-Gal activity and change in cellular morphology. Extracellular ages cause AGE receptor (RAGE) activation which results in ROS production and NF-κB activation. This ultimately results in cell cycle arrest and SASP secretion. (D) Hyperglycaemia results in increased hexosamine pathway activity due to increased glucose-6-phosphate production. This pathway produces N-acetyl glucosamine (GlcNAc) which induces TGF-β expression. TGF-β activates the p38 MAPK which results in cell cycle arrest and SASP secretion. (E) PKC signalling contributes to the activation of senescence pathways. Hyperglycaemia results in increased diacyl glycerol production and activation of PKC δ isoform. PKC δ activation causes TGF-β expression and ROS production which, in turn, activate PKC δ in a positive feedback loop mechanism. In addition, ROS also activate PKC η which induces SA-β-Gal activity. Downregulation of aPKC and cPKC results in inactivation of FoxO3a which results in ROS production. Cell cycle arrest, SASP secretion, change in cellular morphology and SA-β-Gal activity are the major characteristics of senescence.

Text mining of the figure suggests these Homo sapiens genes: AIMP2, ATF6, AGER, MOK, NFKB1, ASPRV1, PRRT2, PRKCA, PRKCB, PRKCD, PRKCE, PRKCG, PRKCH, PRKCI, PRKCQ, PRKCZ, PRKD3, DDR1, DDR2, MAPK1, MAPK3, MAPK11, MAPK12, MAPK13, MAPK14, MAPK8, MAPK9, MAPK10, CRK, GRAP2, AHSA1, POLDIP2, TGFB1, TGFB2, TGFB3
